Reaction: DERMATAN-L-IDURONATE = Chondroitin-D-glucuronates
Not balanced or not checked.

The same reaction in each source database:
- ModelSEED: Chondroitin-D-glucuronates = DERMATAN-L-IDURONATE

Names: polyglucuronate 5-epimerase; CHONDROITIN-GLUCURONATE-5-EPIMERASE-RXN.c; chondroitin D-glucuronosyl 5-epimerase; chondroitin-D-glucuronate 5-epimerase; chondroitin-glucuronate 5-epimerase; dermatan-sulfate 5-epimerase; urunosyl C-5 epimerase
EC numbers: 5.1.3.19 (chondroitin-glucuronate 5-epimerase)
Source identifiers: ModelSEED rxn19308
MetaNetX MNXR175367
